Exopolyphosphatase (PPX1, YHR201C, UniProt P38698); also called ExopolyPase, Metaphosphatase

Organism: Saccharomyces cerevisiae S288C
EC: 3.6.1.11
Location: Cytoplasmic
General function: Involved in pyrophosphatase activity
Specific function: Degradation of inorganic polyphosphates

Pathways:
Purine metabolism (ec00230)

Metabolites:
phosphate

Gene Ontology:
Component: cytoplasm; cell part; intracellular part
Function: ion binding; cation binding; metal ion binding; transition metal ion binding; hydrolase activity; hydrolase activity, acting on acid anhydrides; manganese ion binding; hydrolase activity, acting on acid anhydrides, in phosphorus-containing anhydrides; pyrophosphatase activity; catalytic activity; binding

References:
PMID 7860598, PMID 8091229, PMID 14562106